MNXR162491: 3-Hydroxyacyl Coenzyme A Dehydrogenase

Reaction: NADH (MNXM10) + 3-oxo-all-cis-6,9,12,15,18-tetracosapentaenoyl-CoA (MNXM1102110) + H(+) (MNXM1) = 3(S)-Hydroxy-Tetracosa-6,9,12,15,18-All-Cis-Pentaenoyl Coenzyme A (MNXM744502) + NAD(+) (MNXM8)
Mass and charge balanced.
Compounds:
- NADH (MNXM10; chebi:57945), C21H27N7O14P2, charge -2, SMILES NC(=O)C1=CN([C@@H]2O[C@H](COP(=O)([O-])OP(=O)([O-])OC[C@H]3O[C@@H](N4C=NC5=C4N=CN=C5N)[C@H](O)[C@@H]3O)[C@@H](O)[C@H]2O)C=CC1
- 3-oxo-all-cis-6,9,12,15,18-tetracosapentaenoyl-CoA (MNXM1102110; biggM:CE4820), C45H66N7O18P3S, charge -4, SMILES CC/C=C\C/C=C\C/C=C\C/C=C\C/C=C\CCCCCC(=O)CC(=O)SCCNC(=O)CCNC(=O)[C@H](O)C(C)(C)COP(=O)([O-])OP(=O)([O-])OC[C@@H]1O[C@H](N2C=NC3=C(N)N=CN=C32)[C@H](O)[C@@H]1OP(=O)([O-])[O-]
- H(+) (MNXM1; mnx:PROTON), H, charge 1, SMILES [H+]
- 3(S)-Hydroxy-Tetracosa-6,9,12,15,18-All-Cis-Pentaenoyl Coenzyme A (MNXM744502; biggM:CE4832), C45H68N7O18P3S, charge -4, SMILES CCCCCC=CCC=CCC=CCC=CCC=CCC[C@H](O)CC(=O)SCCNC(=O)CCNC(=O)C(O)C(C)(C)COP(=O)([O-])OP(=O)([O-])OC[C@@H]1O[C@H](N2C=NC3=C(N)N=CN=C32)[C@H](O)[C@@H]1OP(=O)([O-])[O-]
- NAD(+) (MNXM8; chebi:57540), C21H26N7O14P2, charge -1, SMILES NC(=O)C1=CC=C[N+]([C@@H]2O[C@H](COP(=O)([O-])OP(=O)([O-])OC[C@H]3O[C@@H](N4C=NC5=C4N=CN=C5N)[C@H](O)[C@@H]3O)[C@@H](O)[C@H]2O)=C1

The same reaction in each source database:
- BiGG RE3156X (3-Hydroxyacyl Coenzyme A Dehydrogenase): H+ + Nicotinamide adenine dinucleotide - reduced + 3-oxo-all-cis-6,9,12,15,18-tetracosapentaenoyl-CoA = Nicotinamide adenine dinucleotide + 3(S)-Hydroxy-Tetracosa-6,9,12,15,18-All-Cis-Pentaenoyl Coenzyme A
